Transport reactions in Azotobacter vinelandii (part 7 of 8)
Subsystem of Tec-Campos2020 - Azotobacter vinelandii DJ metabolism (BioModels MODEL2204190001), a genome-scale metabolic model of Azotobacter vinelandii. It holds 802 reactions and 449 genes.

596. Phosphatidylethanolamine transport via ABC system (n-C16:0, periplasm) (PE160abcpp)
   ATP [cytosol] + Phosphatidylethanolamine (dihexadecanoyl, n-C16:0) [cytosol] + H2O [cytosol] => H+ [cytosol] + ADP [cytosol] + Phosphate [cytosol] + Phosphatidylethanolamine (dihexadecanoyl, n-C16:0) [periplasm]
   Genes: Avin_44710

597. Phosphatidylethanolamine transport via ABC system (n-C16:1, periplasm) (PE161abcpp)
   ATP [cytosol] + H2O [cytosol] + Phosphatidylethanolamine (dihexadec-9enoyl, n-C16:1) [cytosol] => H+ [cytosol] + ADP [cytosol] + Phosphate [cytosol] + Phosphatidylethanolamine (dihexadec-9enoyl, n-C16:1) [periplasm]
   Genes: Avin_44710

598. Phosphatidylglycerol transport via ABC system (n-C14:0, periplasm) (PG140abcpp)
   ATP [cytosol] + H2O [cytosol] + Phosphatidylglycerol (ditetradecanoyl, n-C14:0) [cytosol] => H+ [cytosol] + ADP [cytosol] + Phosphate [cytosol] + Phosphatidylglycerol (ditetradecanoyl, n-C14:0) [periplasm]
   Genes: Avin_44710

599. Phosphatidylglycerol transport via ABC system (n-C14:1, periplasm) (PG141abcpp)
   ATP [cytosol] + H2O [cytosol] + Phosphatidylglycerol (ditetradec-7-enoyl, n-C14:1) [cytosol] => H+ [cytosol] + Phosphatidylglycerol (ditetradec-7-enoyl, n-C14:1) [periplasm] + ADP [cytosol] + Phosphate [cytosol]
   Genes: Avin_44710

600. Phosphatidylglycerol transport via ABC system (n-C18:0, periplasm) (PG180abcpp)
   ATP [cytosol] + Phosphatidylglycerol (dioctadecanoyl, n-C18:0) [cytosol] + H2O [cytosol] => H+ [cytosol] + ADP [cytosol] + Phosphate [cytosol] + Phosphatidylglycerol (dioctadecanoyl, n-C18:0) [periplasm]
   Genes: Avin_44710

601. Phosphatidylglycerol transport via ABC system (n-C18:1, periplasm) (PG181abcpp)
   ATP [cytosol] + H2O [cytosol] + Phosphatidylglycerol (dioctadec-11-enoyl, n-C18:1) [cytosol] => H+ [cytosol] + ADP [cytosol] + Phosphate [cytosol] + Phosphatidylglycerol (dioctadec-11-enoyl, n-C18:1) [periplasm]
   Genes: Avin_44710

602. Phosphatidylglycerophosphate transport via ABC system (n-C14:1, periplasm) (PGP141abcpp)
   Phosphatidylglycerophosphate (ditetradec-7-enoyl, n-C14:1) [cytosol] + ATP [cytosol] + H2O [cytosol] => H+ [cytosol] + ADP [cytosol] + Phosphate [cytosol] + Phosphatidylglycerophosphate (ditetradec-7-enoyl, n-C14:1) [periplasm]
   Genes: Avin_44710

603. Phosphatidylglycerophosphate transport via ABC system (n-C16:0, periplasm) (PGP160abcpp)
   ATP [cytosol] + Phosphatidylglycerophosphate (dihexadecanoyl, n-C16:0) [cytosol] + H2O [cytosol] => H+ [cytosol] + Phosphatidylglycerophosphate (dihexadecanoyl, n-C16:0) [periplasm] + ADP [cytosol] + Phosphate [cytosol]
   Genes: Avin_44710

604. Phosphatidylglycerophosphate transport via ABC system (n-C18:0, periplasm) (PGP180abcpp)
   ATP [cytosol] + H2O [cytosol] + Phosphatidylglycerophosphate (dioctadecanoyl, n-C18:0) [cytosol] => H+ [cytosol] + ADP [cytosol] + Phosphate [cytosol] + Phosphatidylglycerophosphate (dioctadecanoyl, n-C18:0) [periplasm]
   Genes: Avin_44710

605. Phosphatidate transport via ABC system (n-C14:0, periplasm) (PA140abcpp)
   1,2-ditetradecanoyl-sn-glycerol 3-phosphate [cytosol] + ATP [cytosol] + H2O [cytosol] => H+ [cytosol] + ADP [cytosol] + Phosphate [cytosol] + 1,2-ditetradecanoyl-sn-glycerol 3-phosphate [periplasm]
   Genes: Avin_44710

606. 1,2 diacylglycerol transport via flipping (periplasm to cytoplasm, n-C12:0) (12DGR120tipp)
   1,2-Diacyl-sn-glycerol (didodecanoyl, n-C12:0) [periplasm] => 1,2-Diacyl-sn-glycerol (didodecanoyl, n-C12:0) [cytosol]

607. Phosphatidylglycerol transport via ABC system (n-C12:0, periplasm) (PG120abcpp)
   Phosphatidylglycerol (didodecanoyl, n-C12:0) [cytosol] + ATP [cytosol] + H2O [cytosol] => H+ [cytosol] + ADP [cytosol] + Phosphate [cytosol] + Phosphatidylglycerol (didodecanoyl, n-C12:0) [periplasm]
   Genes: Avin_44710

608. Phosphatidylethanolamine transport via ABC system (n-C14:0, periplasm) (PE140abcpp)
   ATP [cytosol] + H2O [cytosol] + Phosphatidylethanolamine (ditetradecanoyl, n-C14:0) [cytosol] => H+ [cytosol] + Phosphatidylethanolamine (ditetradecanoyl, n-C14:0) [periplasm] + ADP [cytosol] + Phosphate [cytosol]
   Genes: Avin_44710

609. L-Cysteinylglycine transport via diffusion (extracellular to periplasm) (CGLYtex)
   Cys Gly [extracellular space] <=> Cys Gly [periplasm]
   Genes: Avin_09190 or Avin_16650 or Avin_22010 or Avin_26940 or Avin_27200 or Avin_33610 or Avin_41140 or Avin_50210 or Avin_50270 or Avin_51360 or Avin_10930 or Avin_51430 or Avin_51630

610. L-Cysteinylglycine (Cys-Gly) transport via ABC system (periplasm) (CGLYabcpp)
   ATP [cytosol] + Cys Gly [periplasm] + H2O [cytosol] => H+ [cytosol] + Cys Gly [cytosol] + ADP [cytosol] + Phosphate [cytosol]
   Genes: Avin_12520 or (Avin_48060 and Avin_12500 and Avin_12510 and Avin_12480) or Avin_18700 or Avin_24410 or (Avin_29680 and Avin_12480) or Avin_12490 or Avin_18700 or Avin_29680

611. 2-Acyl-sn-glycero-3-phosphoethanolamine (n-C18:1) transporter via facilitated diffusion (periplasm) (2AGPE181tipp)
   2-Acyl-sn-glycero-3-phosphoethanolamine (n-C18:1) [periplasm] => 2-Acyl-sn-glycero-3-phosphoethanolamine (n-C18:1) [cytosol]
   Genes: Avin_01330

612. 2-Acyl-sn-glycero-3-phosphatidate (n-C14:0) transporter via facilitated diffusion (periplasm) (2AGPA140tipp)
   2-tetradecanoyl-sn-glycerol 3-phosphate [periplasm] => 2-tetradecanoyl-sn-glycerol 3-phosphate [cytosol]
   Genes: Avin_01330

613. 2-Acyl-sn-glycero-3-phosphatidate (n-C16:0) transporter via facilitated diffusion (periplasm) (2AGPA160tipp)
   2-hexadecanoyl-sn-glycerol 3-phosphate [periplasm] => 2-hexadecanoyl-sn-glycerol 3-phosphate [cytosol]
   Genes: Avin_01330

614. 2-Acyl-sn-glycero-3-phosphatidate (n-C18:0) transporter via facilitated diffusion (periplasm) (2AGPA180tipp)
   2-octadecanoyl-sn-glycerol 3-phosphate [periplasm] => 2-octadecanoyl-sn-glycerol 3-phosphate [cytosol]
   Genes: Avin_01330

615. 2-Acyl-sn-glycero-3-phosphatidate (n-C14:1) transporter via facilitated diffusion (periplasm) (2AGPA141tipp)
   2-tetradec-7-enoyl-sn-glycerol 3-phosphate [periplasm] => 2-tetradec-7-enoyl-sn-glycerol 3-phosphate [cytosol]
   Genes: Avin_01330

616. 2-Acyl-sn-glycero-3-phosphoethanolamine (n-C14:0) transporter via facilitated diffusion (periplasm) (2AGPE140tipp)
   2-Acyl-sn-glycero-3-phosphoethanolamine (n-C14:0) [periplasm] => 2-Acyl-sn-glycero-3-phosphoethanolamine (n-C14:0) [cytosol]
   Genes: Avin_01330

617. 2-Acyl-sn-glycero-3-phosphoethanolamine (n-C16:0) transporter via facilitated diffusion (periplasm) (2AGPE160tipp)
   2-Acyl-sn-glycero-3-phosphoethanolamine (n-C16:0) [periplasm] => 2-Acyl-sn-glycero-3-phosphoethanolamine (n-C16:0) [cytosol]
   Genes: Avin_01330

618. 2-Acyl-sn-glycero-3-phosphoethanolamine (n-C18:0) transporter via facilitated diffusion (periplasm) (2AGPE180tipp)
   2-Acyl-sn-glycero-3-phosphoethanolamine (n-C18:0) [periplasm] => 2-Acyl-sn-glycero-3-phosphoethanolamine (n-C18:0) [cytosol]
   Genes: Avin_01330

619. 2-Acyl-sn-glycero-3-phosphoethanolamine (n-C14:1) transporter via facilitated diffusion (periplasm) (2AGPE141tipp)
   2-Acyl-sn-glycero-3-phosphoethanolamine (n-C14:1) [periplasm] => 2-Acyl-sn-glycero-3-phosphoethanolamine (n-C14:1) [cytosol]
   Genes: Avin_01330

620. 2-Acyl-sn-glycero-3-phosphoethanolamine (n-C16:1) transporter via facilitated diffusion (periplasm) (2AGPE161tipp)
   2-Acyl-sn-glycero-3-phosphoethanolamine (n-C16:1) [periplasm] => 2-Acyl-sn-glycero-3-phosphoethanolamine (n-C16:1) [cytosol]
   Genes: Avin_01330

621. 2-Acyl-sn-glycero-3-phosphatidate (n-C16:1) transporter via facilitated diffusion (periplasm) (2AGPA161tipp)
   2-hexadec-9-enoyl-sn-glycerol 3-phosphate [periplasm] => 2-hexadec-9-enoyl-sn-glycerol 3-phosphate [cytosol]
   Genes: Avin_01330

622. 2-Acyl-sn-glycero-3-phosphatidate (n-C18:1) transporter via facilitated diffusion (periplasm) (2AGPA181tipp)
   2-octadec-11-enoyl-sn-glycerol 3-phosphate [periplasm] => 2-octadec-11-enoyl-sn-glycerol 3-phosphate [cytosol]
   Genes: Avin_01330

623. 2-Acyl-sn-glycero-3-phosphoglycerol (n-C12:0) transporter via facilitated diffusion (periplasm) (2AGPG120tipp)
   2-Acyl-sn-glycero-3-phosphoglycerol (n-C12:0) [periplasm] => 2-Acyl-sn-glycero-3-phosphoglycerol (n-C12:0) [cytosol]
   Genes: Avin_01330

624. Phosphatidate transport via ABC system (n-C14:1, periplasm) (PA141abcpp)
   1,2-ditetradec-7-enoyl-sn-glycerol 3-phosphate [cytosol] + ATP [cytosol] + H2O [cytosol] => H+ [cytosol] + ADP [cytosol] + Phosphate [cytosol] + 1,2-ditetradec-7-enoyl-sn-glycerol 3-phosphate [periplasm]
   Genes: Avin_44710

625. Phosphatidate transport via ABC system (n-C16:1, periplasm) (PA161abcpp)
   ATP [cytosol] + 1,2-dihexadec-9-enoyl-sn-glycerol 3-phosphate [cytosol] + H2O [cytosol] => H+ [cytosol] + ADP [cytosol] + Phosphate [cytosol] + 1,2-dihexadec-9-enoyl-sn-glycerol 3-phosphate [periplasm]
   Genes: Avin_44710

626. Phosphatidate transport via ABC system (n-C18:0, periplasm) (PA180abcpp)
   ATP [cytosol] + H2O [cytosol] + 1,2-dioctadecanoyl-sn-glycerol 3-phosphate [cytosol] => H+ [cytosol] + ADP [cytosol] + Phosphate [cytosol] + 1,2-dioctadecanoyl-sn-glycerol 3-phosphate [periplasm]
   Genes: Avin_44710

627. Phosphatidylethanolamine transport via ABC system (n-C12:0, periplasm) (PE120abcpp)
   ATP [cytosol] + Phosphatidylethanolamine (didodecanoyl, n-C12:0) [cytosol] + H2O [cytosol] => H+ [cytosol] + ADP [cytosol] + Phosphatidylethanolamine (didodecanoyl, n-C12:0) [periplasm] + Phosphate [cytosol]
   Genes: Avin_44710

628. Phosphatidylethanolamine transport via ABC system (n-C18:0, periplasm) (PE180abcpp)
   ATP [cytosol] + H2O [cytosol] + Phosphatidylethanolamine (dioctadecanoyl, n-C18:0) [cytosol] => H+ [cytosol] + ADP [cytosol] + Phosphate [cytosol] + Phosphatidylethanolamine (dioctadecanoyl, n-C18:0) [periplasm]
   Genes: Avin_44710

629. Glutathione (ox) transport via diffusion (extracellular to periplasm) (GTHOXtex)
   Oxidized glutathione [extracellular space] <=> Oxidized glutathione [periplasm]
   Genes: Avin_09190 or Avin_16650 or Avin_22010 or Avin_26940 or Avin_27200 or Avin_33610 or Avin_41140 or Avin_50210 or Avin_50270 or Avin_51360 or Avin_10930 or Avin_51430 or Avin_51630

630. Thiol:disulfide reductase (DsbC) (TDSR1)
   Fused thiol:disulfide interchange protein (reduced) [cytosol] + Protein disulfide isomerase II (oxidized) [periplasm] => Fused thiol:disulfide interchange protein (oxidized) [cytosol] + Protein disulfide isomerase II (reduced) [periplasm]
   Genes: (Avin_05940 or Avin_39500 or Avin_01990) and (Avin_06980 or Avin_09724 or Avin_47560 or Avin_30390)

631. Phosphatidylethanolamine transport via ABC system (n-C18:1, periplasm) (PE181abcpp)
   ATP [cytosol] + Phosphatidylethanolamine (dioctadec-11-enoyl, n-C18:1) [cytosol] + H2O [cytosol] => H+ [cytosol] + ADP [cytosol] + Phosphate [cytosol] + Phosphatidylethanolamine (dioctadec-11-enoyl, n-C18:1) [periplasm]
   Genes: Avin_44710

632. 1,2 diacylglycerol transport via flipping (periplasm to cytoplasm, n-C16:1) (12DGR161tipp)
   1,2-Diacyl-sn-glycerol (dihexadec-9-enoyl, n-C16:1) [periplasm] => 1,2-Diacyl-sn-glycerol (dihexadec-9-enoyl, n-C16:1) [cytosol]

633. 1,2 diacylglycerol transport via flipping (periplasm to cytoplasm, n-C18:1) (12DGR181tipp)
   1,2-Diacyl-sn-glycerol (dioctadec-11-enoyl, n-C18:1) [periplasm] => 1,2-Diacyl-sn-glycerol (dioctadec-11-enoyl, n-C18:1) [cytosol]

634. Thiol:disulfide reductase (DsbG) (TDSR2)
   Fused thiol:disulfide interchange protein (reduced) [cytosol] + Periplasmic disulfide isomerase/thiol-disulphide oxidase (oxidized) [periplasm] => Fused thiol:disulfide interchange protein (oxidized) [cytosol] + Periplasmic disulfide isomerase/thiol-disulphide oxidase (reduced) [periplasm]
   Genes: (Avin_05940 or Avin_39500 or Avin_01990) and (Avin_06980 or Avin_09724 or Avin_47560 or Avin_30390)

635. Glutathione transport via diffusion (extracellular to periplasm) (GTHRDtex)
   Reduced glutathione [extracellular space] <=> Reduced glutathione [periplasm]
   Genes: Avin_09190 or Avin_16650 or Avin_22010 or Avin_26940 or Avin_27200 or Avin_33610 or Avin_41140 or Avin_50210 or Avin_50270 or Avin_51360 or Avin_10930 or Avin_51430 or Avin_51630

636. Reduced glutathione via ABC system (periplasm) (GTHRDabcpp)
   ATP [cytosol] + H2O [cytosol] + Reduced glutathione [periplasm] => H+ [cytosol] + Reduced glutathione [cytosol] + ADP [cytosol] + Phosphate [cytosol]
   Genes: Avin_12510 or Avin_18680 or Avin_24430 or Avin_29660 or (Avin_48060 and Avin_12480) or Avin_12490 or Avin_18700 or Avin_24410 or Avin_29680 or Avin_31520 or Avin_18690 or Avin_24420 or Avin_11970 or Avin_19150 or Avin_29930 or Avin_34840

637. Glycine transport in via sodium symport (periplasm) (GLYt4pp)
   Sodium [periplasm] + Glycine [periplasm] => Glycine [cytosol] + Sodium [cytosol]
   Genes: Avin_28840

638. Tungstate transport via diffusion (extracellular to periplasm) (TUNGStex)
   Tungstate [extracellular space] <=> Tungstate [periplasm]
   Genes: Avin_09190 or Avin_16650 or Avin_22010 or Avin_26940 or Avin_27200 or Avin_33610 or Avin_41140 or Avin_50210 or Avin_50270 or Avin_51360 or Avin_10930 or Avin_51430 or Avin_51630

639. Tungstate transport via ABC system (periplasm) (TUNGSabcpp), EC 3.6.3.55
   ATP [cytosol] + Tungstate [periplasm] + H2O [cytosol] => H+ [cytosol] + ADP [cytosol] + Phosphate [cytosol] + Tungstate [cytosol]
   Genes: (Avin_50660 and Avin_01280) or (Avin_50650 and Avin_50670)

640. L-galactonate transport via diffusion (extracellular to periplasm) (GALCTNLtex)
   L-Galactonate [extracellular space] <=> L-Galactonate [periplasm]
   Genes: Avin_09190 or Avin_16650 or Avin_22010 or Avin_26940 or Avin_27200 or Avin_33610 or Avin_41140 or Avin_50210 or Avin_50270 or Avin_51360 or Avin_10930 or Avin_51430 or Avin_51630

641. L-galactonate transport via proton symport (periplasm) (GALCTNLt2pp)
   H+ [periplasm] + L-Galactonate [periplasm] => H+ [cytosol] + L-Galactonate [cytosol]
   Genes: Avin_51300

642. Calcium (Ca+2) transport out via proton antiport (periplasm) (CA2t3pp)
   H+ [periplasm] + Calcium [cytosol] => H+ [cytosol] + Calcium [periplasm]
   Genes: Avin_12590

643. D-Malate transport via diffusion (extracellular to periplasm) (MALDtex)
   D-Malate [extracellular space] <=> D-Malate [periplasm]
   Genes: Avin_09190 or Avin_16650 or Avin_22010 or Avin_26940 or Avin_27200 or Avin_33610 or Avin_41140 or Avin_50210 or Avin_50270 or Avin_51360 or Avin_10930 or Avin_51430 or Avin_51630

644. D-Malate transport via proton symport (2 H) (periplasm) (MALDt2_2pp)
   2 H+ [periplasm] + D-Malate [periplasm] => 2 H+ [cytosol] + D-Malate [cytosol]
   Genes: Avin_09460 or Avin_31210 or Avin_33260

645. Orotate transport via diffusion (extracellular to periplasm) (OROTtex)
   Orotate [extracellular space] <=> Orotate [periplasm]
   Genes: Avin_09190 or Avin_16650 or Avin_22010 or Avin_26940 or Avin_27200 or Avin_33610 or Avin_41140 or Avin_50210 or Avin_50270 or Avin_51360 or Avin_10930 or Avin_51430 or Avin_51630

646. Orotate transport via proton symport (2 H) (periplasm) (OROTt2_2pp)
   2 H+ [periplasm] + Orotate [periplasm] => 2 H+ [cytosol] + Orotate [cytosol]
   Genes: Avin_09460 or Avin_31210 or Avin_33260

647. 5-Dehydro-D-gluconate transport via diffusion (extracellular to periplasm) (5DGLCNtex)
   5-Dehydro-D-gluconate [extracellular space] <=> 5-Dehydro-D-gluconate [periplasm]
   Genes: Avin_09190 or Avin_16650 or Avin_22010 or Avin_26940 or Avin_27200 or Avin_33610 or Avin_41140 or Avin_50210 or Avin_50270 or Avin_51360 or Avin_10930 or Avin_51430 or Avin_51630

648. 5-Dehydro-D-gluconate transport via proton symport, reversible (periplasm) (5DGLCNt2rpp)
   H+ [periplasm] + 5-Dehydro-D-gluconate [periplasm] <=> H+ [cytosol] + 5-Dehydro-D-gluconate [cytosol]
   Genes: Avin_22470

649. Glycine transport in via proton symport (periplasm) (GLYt2pp)
   H+ [periplasm] + Glycine [periplasm] => H+ [cytosol] + Glycine [cytosol]
   Genes: Avin_50610 or Avin_45700

650. Propionate transport via diffusion (PPAtex)
   Propionate (n-C3:0) [extracellular space] <=> Propionate (n-C3:0) [periplasm]
   Genes: Avin_38710 or Avin_47430 or Avin_07940

651. Na+/Propionate symporter (periplasm) (PPAt4pp)
   Sodium [periplasm] + Propionate (n-C3:0) [periplasm] => Propionate (n-C3:0) [cytosol] + Sodium [cytosol]
   Genes: Avin_38710 or Avin_47430 or Avin_07940

652. H+/Propionate symporter (periplasm) (PPAt2pp)
   H+ [periplasm] + Propionate (n-C3:0) [periplasm] => H+ [cytosol] + Propionate (n-C3:0) [cytosol]
   Genes: Avin_35030 or Avin_35030

653. Thymine transport out via proton antiport (periplasm) (THYMt3pp)
   H+ [periplasm] + Thymine [cytosol] => H+ [cytosol] + Thymine [periplasm]

654. Thymine transport via diffusion (extracellular to periplasm) (THYMtex)
   Thymine [extracellular space] <=> Thymine [periplasm]
   Genes: Avin_09190 or Avin_16650 or Avin_22010 or Avin_26940 or Avin_27200 or Avin_33610 or Avin_41140 or Avin_50210 or Avin_50270 or Avin_51360 or Avin_10930 or Avin_51430 or Avin_51630

655. Psicoselysine transporter via diffusion (extracellular) (PSCLYStex)
   Psicoselysine [extracellular space] <=> Psicoselysine [periplasm]
   Genes: Avin_09190 or Avin_16650 or Avin_22010 or Avin_26940 or Avin_27200 or Avin_33610 or Avin_41140 or Avin_50210 or Avin_50270 or Avin_51360 or Avin_10930 or Avin_51430 or Avin_51630

656. Psicoselysine transport via proton symport (periplasm) (PSCLYSt2pp)
   H+ [periplasm] + Psicoselysine [periplasm] => H+ [cytosol] + Psicoselysine [cytosol]

657. Ethanolamine transport in via proton symport (ETHAt2pp)
   H+ [periplasm] + Ethanolamine [periplasm] => H+ [cytosol] + Ethanolamine [cytosol]

658. Chloramphenicol transport via TolC system (CMtpp)
   H+ [periplasm] + Chloramphenicol [periplasm] => H+ [cytosol] + Chloramphenicol [extracellular space]
   Genes: Avin_01880 or Avin_14330 or Avin_28820 or Avin_33860 or Avin_44050 or Avin_16260 or Avin_14350 or Avin_18570 or Avin_28790 or Avin_28810 or Avin_33870 or Avin_44060 or Avin_51550

659. Fusidic acid transport via TolC system (FUSAtpp)
   Fusidic acid [periplasm] + H+ [periplasm] => H+ [cytosol] + Fusidic acid [extracellular space]
   Genes: Avin_01880 or Avin_14330 or Avin_28820 or Avin_33860 or Avin_44050 or Avin_16260 or Avin_08540 or Avin_14350 or Avin_18570 or Avin_28790 or Avin_28810 or Avin_33870 or Avin_44060 or Avin_51550

660. Minocycline transport via TolC system (MINCYCtpp)
   H+ [periplasm] + Minocycline [periplasm] => H+ [cytosol] + Minocycline [extracellular space]
   Genes: Avin_01880 or Avin_14330 or Avin_28820 or Avin_33860 or Avin_44050 or Avin_16260 or Avin_08540 or Avin_14350 or Avin_18570 or Avin_28790 or Avin_28810 or Avin_33870 or Avin_44060 or Avin_28820 or Avin_51550

661. Doxorubicin transport via TolC system (DOXRBCNtpp)
   H+ [periplasm] + Doxorubicin [periplasm] => H+ [cytosol] + Doxorubicin [extracellular space]
   Genes: Avin_01880 or Avin_14330 or Avin_28820 or Avin_33860 or Avin_44050 or Avin_16260 or Avin_08540 or Avin_14350 or Avin_18570 or Avin_28790 or Avin_28810 or Avin_33870 or Avin_44060 or Avin_28820 or Avin_51550

662. Novobiocin transport via TolC system (NOVBCNtpp)
   Novobiocin [periplasm] + H+ [periplasm] => H+ [cytosol] + Novobiocin [extracellular space]
   Genes: Avin_01880 or Avin_14330 or Avin_28820 or Avin_33860 or Avin_44050 or Avin_16260 or Avin_08540 or Avin_14350 or Avin_18570 or Avin_28790 or Avin_28810 or Avin_33870 or Avin_44060 or Avin_28820 or Avin_51550

663. L-alanyl-L-glutamate transport via diffusion (extracellular to periplasm) (LALALGLUtex)
   L-alanine-L-glutamate [extracellular space] <=> L-alanine-L-glutamate [periplasm]
   Genes: Avin_09190 or Avin_16650 or Avin_22010 or Avin_26940 or Avin_27200 or Avin_33610 or Avin_41140 or Avin_50210 or Avin_50270 or Avin_51360 or Avin_10930 or Avin_51430 or Avin_51630

664. L-alanyl-L-glutamate transport in via proton symport (periplasm) (LALALGLUtpp)
   H+ [periplasm] + L-alanine-L-glutamate [periplasm] => H+ [cytosol] + L-alanine-L-glutamate [cytosol]

665. 5-Methylthio-D-ribose transport via proton diffusion (extracellular to periplasm) (5MTRtex)
   5-Methylthio-D-ribose [extracellular space] <=> 5-Methylthio-D-ribose [periplasm]
   Genes: Avin_09190 or Avin_16650 or Avin_22010 or Avin_26940 or Avin_27200 or Avin_33610 or Avin_41140 or Avin_50210 or Avin_50270 or Avin_51360 or Avin_10930 or Avin_51430 or Avin_51630

666. L-alanyl-D-glutamate transport via diffusion (extracellular to periplasm) (LALADGLUtex)
   L-alanine-D-glutamate [extracellular space] <=> L-alanine-D-glutamate [periplasm]
   Genes: Avin_09190 or Avin_16650 or Avin_22010 or Avin_26940 or Avin_27200 or Avin_33610 or Avin_41140 or Avin_50210 or Avin_50270 or Avin_51360 or Avin_10930 or Avin_51430 or Avin_51630

667. L-alanyl-D-glutamate transport in via proton symport (periplasm) (LALADGLUtpp)
   H+ [periplasm] + L-alanine-D-glutamate [periplasm] => H+ [cytosol] + L-alanine-D-glutamate [cytosol]

668. 3-hydroxypropionate transport via diffusion (extracellular to periplasm) (3HPPtex)
   3-Hydroxypropanoate [extracellular space] <=> 3-Hydroxypropanoate [periplasm]
   Genes: Avin_09190 or Avin_16650 or Avin_22010 or Avin_26940 or Avin_27200 or Avin_33610 or Avin_41140 or Avin_50210 or Avin_50270 or Avin_51360 or Avin_10930 or Avin_51430 or Avin_51630

669. Quinate transport via diffusion (extracellular to periplasm) (QUIN2tex)
   Quinate [extracellular space] <=> Quinate [periplasm]
   Genes: Avin_09190 or Avin_16650 or Avin_22010 or Avin_26940 or Avin_27200 or Avin_33610 or Avin_41140 or Avin_50210 or Avin_50270 or Avin_51360 or Avin_10930 or Avin_51430 or Avin_51630

670. Quinate transport (periplasm) (QUIN2tpp)
   Quinate [periplasm] <=> Quinate [cytosol]

671. O16 antigen (x4) core oligosaccharide lipid A transport via ABC system (periplasm to extracellular) (O16A4COLIPAabctex)
   ATP [cytosol] + H2O [cytosol] + (O16 antigen)x4 core oligosaccharide lipid A [periplasm] => H+ [cytosol] + (O16 antigen)x4 core oligosaccharide lipid A [extracellular space] + ADP [cytosol] + Phosphate [cytosol]
   Genes: Avin_08990 and Avin_11670 and Avin_11680 and Avin_12800 and Avin_12810 and Avin_12820 and Avin_46800

672. Phosphoethanolamine lipid A transport via ABC system (periplasm to extracellular) (ENLIPAabctex)
   ATP [cytosol] + Phosphoethanolamine KDO(2)-lipid (A) [periplasm] + H2O [cytosol] => H+ [cytosol] + ADP [cytosol] + Phosphate [cytosol] + Phosphoethanolamine KDO(2)-lipid (A) [extracellular space]
   Genes: Avin_08990 and Avin_11670 and Avin_11680 and Avin_12800 and Avin_12810 and Avin_12820 and Avin_46800

673. Methanol reversible transport via diffusion (periplasm) (MEOHtrpp)
   Methanol [periplasm] <=> Methanol [cytosol]

674. Selenate transport via diffusion (extracellular to periplasm) (SELtex)
   Selenate [extracellular space] <=> Selenate [periplasm]
   Genes: Avin_09190 or Avin_16650 or Avin_22010 or Avin_26940 or Avin_27200 or Avin_33610 or Avin_41140 or Avin_50210 or Avin_50270 or Avin_51360 or Avin_10930 or Avin_51430 or Avin_51630

675. Selenatenate transport via ABC system (periplasm) (SELabcpp)
   ATP [cytosol] + Selenate [periplasm] + H2O [cytosol] => H+ [cytosol] + ADP [cytosol] + Phosphate [cytosol] + Selenate [cytosol]
   Genes: (Avin_31740 and Avin_07290) or Avin_21300 or Avin_21470 or Avin_21610 or Avin_21980 or Avin_22550 or Avin_29410 or Avin_30480 or Avin_30910 or Avin_31130 or Avin_31750 or Avin_44540 or (Avin_48750 and Avin_30540) or (Avin_31720 and Avin_31730)

676. 5-Methylthio-D-ribose transport via proton symport (periplasm) (5MTRtpp)
   H+ [cytosol] + 5-Methylthio-D-ribose [cytosol] => 5-Methylthio-D-ribose [periplasm] + H+ [periplasm]

677. Tetracycline transport via TolC system (TTRCYCtpp)
   H+ [periplasm] + Tetracycline [periplasm] => H+ [cytosol] + Tetracycline [extracellular space]
   Genes: Avin_01880 or Avin_14330 or Avin_28820 or Avin_33860 or Avin_44050 or Avin_16260 or Avin_08540 or Avin_14350 or Avin_18570 or Avin_28790 or Avin_28810 or Avin_33870 or Avin_44060 or Avin_28820 or Avin_51550

678. Selenite transport via diffusion (extracellular to periplasm) (SLNTtex)
   Selenite [extracellular space] <=> Selenite [periplasm]
   Genes: Avin_09190 or Avin_16650 or Avin_22010 or Avin_26940 or Avin_27200 or Avin_33610 or Avin_41140 or Avin_50210 or Avin_50270 or Avin_51360 or Avin_10930 or Avin_51430 or Avin_51630

679. Selenite ABC transporter (periplasm) (SLNTabcpp)
   Selenite [periplasm] + ATP [cytosol] + H2O [cytosol] => H+ [cytosol] + ADP [cytosol] + Phosphate [cytosol] + Selenite [cytosol]
   Genes: (Avin_31740 and Avin_07290) or Avin_21300 or Avin_21470 or Avin_21610 or Avin_21980 or Avin_22550 or Avin_29410 or Avin_30480 or Avin_30910 or Avin_31130 or Avin_31750 or Avin_44540 or (Avin_48750 and Avin_30540) or (Avin_31720 and Avin_31730)

680. 3-hydroxypropionate transport via proton symport (periplasm) (3HPPtpp)
   H+ [cytosol] + 3-Hydroxypropanoate [cytosol] => H+ [periplasm] + 3-Hydroxypropanoate [periplasm]

681. Rifampin transport via TolC system (RFAMPtpp)
   H+ [periplasm] + Rifampin [periplasm] => H+ [cytosol] + Rifampin [extracellular space]
   Genes: Avin_01880 or Avin_14330 or Avin_28820 or Avin_33860 or Avin_44050 or Avin_16260 or Avin_08540 or Avin_14350 or Avin_18570 or Avin_28790 or Avin_28810 or Avin_33870 or Avin_44060 or Avin_28820 or Avin_51550

682. Arabinose modified core oligosaccharide lipid A transport via ABC system (periplasm to extracellular) (ACOLIPAabctex)
   ATP [cytosol] + 4-Amino-4-deoxy-L-arabinose modified core oligosaccharide lipid A [periplasm] + H2O [cytosol] => H+ [cytosol] + ADP [cytosol] + Phosphate [cytosol] + 4-Amino-4-deoxy-L-arabinose modified core oligosaccharide lipid A [extracellular space]
   Genes: Avin_08990 and Avin_11670 and Avin_11680 and Avin_12800 and Avin_12810 and Avin_12820 and Avin_46800

683. Enterobacterial common antigen (x4) core oligosaccharide lipid A transport via ABC system (periplasm to extracellular) (ECA4COLIPAabctex)
   ATP [cytosol] + (enterobacterial common antigen)x4 core oligosaccharide lipid A [periplasm] + H2O [cytosol] => H+ [cytosol] + ADP [cytosol] + Phosphate [cytosol] + (enterobacterial common antigen)x4 core oligosaccharide lipid A [extracellular space]
   Genes: Avin_08990 and Avin_11670 and Avin_11680 and Avin_12800 and Avin_12810 and Avin_12820 and Avin_46800

684. Core oligosaccharide lipid A diphosphate transport via ABC system (periplasm to extracellular) (COLIPAPabctex)
   Core oligosaccharide lipid A diphosphate [periplasm] + ATP [cytosol] + H2O [cytosol] => H+ [cytosol] + ADP [cytosol] + Phosphate [cytosol] + Core oligosaccharide lipid A diphosphate [extracellular space]
   Genes: Avin_08990 and Avin_11670 and Avin_11680 and Avin_12800 and Avin_12810 and Avin_12820 and Avin_46800

685. Methane Transport(extracellular via diffusion) (CH4tex)
   Methane [extracellular space] <=> Methane [periplasm]

686. D-tartrate transport via diffusion (extracellular to periplasm) (TARTRDtex)
   D-tartrate [extracellular space] <=> D-tartrate [periplasm]
   Genes: Avin_09190 or Avin_16650 or Avin_22010 or Avin_26940 or Avin_27200 or Avin_33610 or Avin_41140 or Avin_50210 or Avin_50270 or Avin_51360 or Avin_10930 or Avin_51430 or Avin_51630

687. D-tartrate transport via proton symport (3 H) (periplasm) (TARTt2_3pp)
   3 H+ [periplasm] + D-tartrate [periplasm] => 3 H+ [cytosol] + D-tartrate [cytosol]
   Genes: Avin_18020 or Avin_03680 or Avin_29000

688. Biotin transport via diffusion (extracellular to periplasm) (BTNtex)
   Biotin [extracellular space] <=> Biotin [periplasm]

689. Biotin transport via proton symport (periplasm) (BTNt2ipp)
   H+ [periplasm] + Biotin [periplasm] => H+ [cytosol] + Biotin [cytosol]

690. Arbutin transport via diffusion (extracellular to periplasm) (ARBTtex)
   Arbutin [extracellular space] => Arbutin [periplasm]
   Genes: Avin_09190 or Avin_16650 or Avin_22010 or Avin_26940 or Avin_27200 or Avin_33610 or Avin_41140 or Avin_50210 or Avin_50270 or Avin_51360 or Avin_10930 or Avin_51430 or Avin_51630